Organism: Bordetella parapertussis (strain 12822 / ATCC BAA-587 / NCTC 13253)

Sub-pathway: phosphatidylethanolamine from CDP-diacylglycerol
Step 2 of 2: Phosphatidylserine decarboxylase proenzyme, gene psd (BPP2924), UniProt Q7W6I5, EC 4.1.1.65
  a 1,2-diacyl-sn-glycero-3-phospho-L-serine + H(+) = a 1,2-diacyl-sn-glycero-3-phosphoethanolamine + CO2 [RHEA:20828]
  Cofactors: pyruvate
  Location: Cell membrane; Peripheral membrane protein
  Evidence for the pathway: by sequence model

Pathway: phosphatidylethanolamine biosynthesis (phospholipid metabolism) in Bordetella parapertussis (strain 12822 / ATCC BAA-587 / NCTC 13253).
